EHD1 (Homo sapiens): relations recorded in Comparative Toxicogenomics Database
Pathway Commons computed the links between genes from records about chemicals. Many just mean that two genes share a chemical or a treatment in the cited papers.

EHD1 has its expression controlled by FGF2 [PMID 37664457]; NAT10 [PMID 35877022]; NOG [PMID 27188386].
EHD1 is affected by 17beta-estradiol [PMID 23019147, 31614463]; 2-amino-14,16-dimethyloctadecan-3-ol [PMID 32044396]; 2-methylcholine [PMID 21179406]; Arsenic [PMID 25304211]; Bisphenol B [PMID 34186270]; CGP 52608 [PMID 28238834]; FR900359 [PMID 37730182]; Licochalcone B [PMID 33647349]; N(alpha)-methyl-L-tryptophan [PMID 31054353]; N,N,N',N'-tetrakis(2-pyridylmethyl)ethylenediamine [PMID 12756304]; S-(1,2-dichlorovinyl)-L-cysteine [PMID 35811015]; Zinc deficiency [PMID 18593933]; acrolein [PMID 32845096]; aflatoxin B1 [PMID 22100608, 30157460]; all-trans-retinoic acid [PMID 17218384, 33167477]; aristolochic acid A [PMID 33212167]; atrazine [PMID 22378314]; benzo[a]pyrene [PMID 19770486, 20064835, 22228805, 27901495]; benzo[a]pyrene diol epoxide I [PMID 19150397]; bis(2-ethylhexyl) phthalate [PMID 31163220]; bisphenol A [PMID 25181051, 29275510]; caffeine [PMID 31195006]; calcitriol [PMID 16002434]; cobalt dichloride [PMID 19320972]; crocidolite asbestos [PMID 24160326].
EHD1 is affected by cyclosporin A [PMID 20106945, 22147139, 25562108]; diazinon [PMID 22964155]; dorsomorphin [PMID 27188386]; formaldehyde [PMID 23649840, 27664576]; ivermectin [PMID 32959892]; leflunomide [PMID 28988120]; lipopolysaccharide [PMID 15860229, 25890327, 35811015]; nickel atom [PMID 24768652]; ozone [PMID 32845096]; peptidoglycan [PMID 15860229]; phenobarbital [PMID 19159669]; phenylmercury acetate [PMID 26272509, 27188386]; potassium dichromate [PMID 11678601]; progesterone [PMID 18037150, 23012394]; protein kinase inhibitor [PMID 28003376]; selenomethionine [PMID 17222674]; silicon dioxide [PMID 25351596, 25895662]; sodium arsenite [PMID 30528433]; temozolomide [PMID 31758290]; urethane [PMID 28818685]; valproic acid [PMID 19101580, 28001369, 29154799]; zinc sulfate [PMID 12756304].
EHD1 is in a complex with RORA.